MNXR162163: Phospholipase D (16:0/16:1(9Z)) (phosphatidylcholine)

Reaction: 1-hexadecanoyl-2-9-hexadecenoyl-sn-glycerol-3-phosphate (MNXM1093525) + choline (MNXM90) = Phosphatidylcholine(16:0/16:1(9Z)) (MNXM1093719) + H2O (WATER)
Not balanced or not checked.
Compounds:
- 1-hexadecanoyl-2-9-hexadecenoyl-sn-glycerol-3-phosphate (MNXM1093525; biggM:pa1601619Z)
- choline (MNXM90; chebi:15354), C5H14NO, charge 1, SMILES C[N+](C)(C)CCO
- Phosphatidylcholine(16:0/16:1(9Z)) (MNXM1093719; biggM:pc1601619Z)
- H2O (WATER; mnx:WATER), H2O, charge 0, SMILES [H]O[H]

The same reaction in each source database:
- BiGG PLDPC_PALM_HDE_c (Phospholipase D (16:0/16:1(9Z)) (phosphatidylcholine)): Choline C5H14NO + H+ + 1-hexadecanoyl-2-9-hexadecenoyl-sn-glycerol-3-phosphate = H2O H2O + Phosphatidylcholine(16:0/16:1(9Z))
